Ligand: ZD7288
Type: synthetic organic

Targets:
- HCN1 [HCN1] (channel blocker, antagonist, non-selective; pIC50 4.7; human; PMID 16043489)
- HCN2 [HCN2] (channel blocker, antagonist, non-selective; pIC50 4.4; human; PMID 16043489)
- HCN3 [HCN3] (channel blocker, antagonist, non-selective; pIC50 4.5; human; PMID 16043489)
- HCN4 [HCN4] (channel blocker, antagonist, non-selective; pIC50 4.7; human; PMID 16043489)